Pathway: S-adenosylmethioninamine biosynthesis
Organism: Caldanaerobacter subterraneus subsp. tengcongensis (strain DSM 15242 / JCM 11007 / NBRC 100824 / MB4) (Thermoanaerobacter tengcongensis)

Class: Amine and polyamine biosynthesis

Sub-pathway: S-adenosylmethioninamine from S-adenosyl-L-methionine
Step 1 of 1: S-adenosylmethionine decarboxylase proenzyme, gene speH (TTE1354), UniProt Q8RA74, EC 4.1.1.50
  S-adenosyl-L-methionine + H(+) = S-adenosyl 3-(methylsulfanyl)propylamine + CO2 [RHEA:15981]
  Cofactors: pyruvate
  Evidence for the pathway: by sequence model
